A KEGG ortholog group

Name of this ortholog: NAC domain-containing protein
KEGG ortholog K28555
Symbol: FEZ, LOV1

## Genes in model organisms
- Arabidopsis thaliana (thale cress): FEZ, LOV1, NAC036, NAC042, AT3G12910, NAC094
- Oryza sativa japonica (Japanese rice): 107277389, 107277673, 4324898, 4330715, 4331520, 4334294, 4338814, 4342116, 4344501, 4345668
